NOD2: pathway-derived functional interactions
Reactome functional interaction network. Organism: Homo sapiens.

- NOD2 acts on [catalysis] MAP2K3, MAP2K4, MAP2K6, MAP2K7.
- NOD2 acts on and is acted on by [activation, catalysis, same complex, shared input] IKBKG.
- NOD2 acts on and is acted on by [activation, catalysis] CHUK, IKBKB.
- NOD2 is acted on by [activation, same complex, shared input] MAP3K7, TAB1, TAB2, TAB3.
- NOD2 is acted on by [catalysis] CYLD, ITCH, TNFAIP3, TRAF6, UBE2N, UBE2V1.
- NOD2 is acted on by [expression control] BATF, CTCF, EP300, HDAC2, JUND, NANOG, NFKB1, POU2F2, RAD21, SP1, SRF, USF1, YY1.
- NOD2 is functionally linked, without direction, to [same complex, shared input] AAMP, CARD9, RIPK2.